Organism: Neorickettsia risticii (strain Illinois)

Member: Malonyl-[acyl-carrier protein] O-methyltransferase, gene bioC (NRI_0587), UniProt C6V598, EC 2.1.1.197
  malonyl-[ACP] + S-adenosyl-L-methionine = malonyl-[ACP] methyl ester + S-adenosyl-L-homocysteine [RHEA:17105]
  Evidence for the pathway: by sequence model

Pathway: biotin biosynthesis (cofactor biosynthesis) in Neorickettsia risticii (strain Illinois).
